# The Symbiont-specific ERAD-like Machinery (SELMA) Family (TC 3.A.25)

Transporter Classification Database family. Class 3: Primary Active Transporters; subclass 3.A: P-P-bond-hydrolysis-driven transporters. Superfamily: AAA-ATPase Superfamily. 2 transport systems.

3.A.25.1.1  The Marine diatom SELMA pre-protein translocase complex (Bolte et al., 2011).
  Example: The SELMA translocon complex of Phaeodactylum tricornutum (marine diatom). sUFD1 (320aas; 1 TMS) (B7GA75) sDERI-1 (325aas; 5 TMSs) (B7FP36) sDERI-2 (339aas; 5 TMSs) (B7G004) sUba1 (1109aas; %u22655 TMSs) (B7FYG1) sCdc48 (930aas; 1 TMS) (B7G1T3) pCE3P (166aas; 0,2 TMSs) (B7GEH4) Ubc4; Ub; (381aas; 0TMSs) (B7FZS1) [Diatoms (Chromalveolates)]
  Substrates: peptide
  Proteins: sUfd1 (B7GA75) - Predicted protein - Phaeodactylum tricornutum (strain CCAP 1055/1); sDer1-1 (B7FP36) - Predicted protein - Phaeodactylum tricornutum (strain CCAP 1055/1) - 4 TMS; sDer1-2 (B7G004) - Predicted protein - Phaeodactylum tricornutum (strain CCAP 1055/1) - 5 TMS; UBA1 (B7FYG1) - Ubiquitin-activating enzyme E1, protein 1 - Phaeodactylum tricornutum (strain CCAP 1055/1) - 4 TMS; sCdc48 (B7G1T3) - Predicted protein - Phaeodactylum tricornutum (strain CCAP 1055/1) - 1 TMS; UPL1 (B7GEH4) - Ubiquitin-protein ligase 1 - Phaeodactylum tricornutum (strain CCAP 1055/1); hUbi (B7FZS1) - Predicted protein - Phaeodactylum tricornutum (strain CCAP 1055/1)

3.A.25.2.1  The SELMA system in the apicoplast of the malaria paraiste, Plasmodium falciparum (Spork et al. 2009).
  Example: The SELMA system of Plasmodium falciparum Cdc48 (1229aas) (P46468) Der1-1 (354aas) (Q8IKV3) Der1-2 (1816aas) (O97275) Ub (373aas) (C0H4U7) Uba1 (1838aas) (Q8IDZ6) Uba2 (584aas) (Q8ID54) Ubc (278aas) (Q8IDP1) Ufd1 (296aas) (C0H540) [Alveolata]
  Substrates: peptide
  Proteins: PF07_0047 (P46468) - Putative cell division cycle ATPase - Plasmodium falciparum (isolate 3D7) - 1 TMS; PF3D7_1452300 (Q8IKV3) - Degradation in the ER (DER1) like protein, putative - Plasmodium falciparum (isolate 3D7) - 5 TMS; DER1-2 (O97275) - DER1-like protein, putative - Plasmodium falciparum (isolate 3D7); Ub (C0H4U7) - Putative uncharacterized protein - Plasmodium falciparum (isolate 3D7) - 3 TMS; PF3D7_1333200 (Q8IDZ6) - Ubiquitin-activating enzyme, putative - Plasmodium falciparum (isolate 3D7) - 1 TMS; UBA4 (Q8ID54) - UBA/THIF-type NAD/FAD binding protein, putative - Plasmodium falciparum (isolate 3D7) - 3 TMS; Q8IDP1 - Ubiquitin conjugating enzyme, putative - Plasmodium falciparum (isolate 3D7) - 1 TMS; PF3D7_0916500 (C0H540) - Apicoplast Ufd1 - Plasmodium falciparum (isolate 3D7) - 1 TMS
  Structures: 2H2Y